A KEGG ortholog group

[Functional classification]
KEGG Orthology (KO) > Brite Hierarchies > Protein families: genetic information processing > Ubiquitin system
Ubiquitin system > Ubiquitin ligases (E3) > Multi subunit type E3 > Cul2 complex > Target recognizing subunit

Name of this ortholog: kelch domain-containing protein 2
KEGG ortholog K25807
Symbol: KLHDC2

[Genes in model organisms]
Homo sapiens (human): KLHDC2
Mus musculus (house mouse): Klhdc2
Rattus norvegicus (rat): Klhdc2, Klhdc2l1
Danio rerio (zebrafish): klhdc2

[Cross-references]
GO: 1990756

[References]
Lin HC et al. C-Terminal End-Directed Protein Elimination by CRL2 Ubiquitin Ligases. Mol Cell 70:602-613.e3 (2018) PMID:29775578
